Type: synthetic organic

Targets:
1. cyclin dependent kinase 1 [CDK1] (inhibitor, inhibition; pIC50 7.5; human; PMID 21080703)
2. cyclin dependent kinase 2 [CDK2] (inhibitor, inhibition; pIC50 8.5; human; PMID 21080703)
3. cyclin dependent kinase 5 [CDK5] (inhibitor, inhibition; pIC50 7.5; human; PMID 21080703)
4. cyclin dependent kinase 7 [CDK7] (inhibitor, inhibition; pIC50 6.6; human; PMID 21080703)
5. cyclin dependent kinase 9 [CDK9] (inhibitor, inhibition; pIC50 7.1; human; PMID 21080703)
6. mitogen-activated protein kinase 15 [MAPK15] (inhibitor, inhibition; pIC50 6.5; human; PMID 21080703)

Ligand: BS-194